SDHB: innate immunity interactions
Curated in InnateDB. Organism: Homo sapiens.

SDHB interacts with GFI1 (physical association). two hybrid, PMID 19506020